EC 2.7.1.91: sphingosine kinase

Other names: dihydrosphingosine kinase; sphinganine kinase; sphingoid base kinase
Class: Transferases (EC 2.-.-.-) > Transferring phosphorus-containing groups (EC 2.7.-.-) > Phosphotransferases with an alcohol group as acceptor (EC 2.7.1.-)
Reaction catalysed:
- a sphingoid base + ATP = a sphingoid 1-phosphate + ADP + H(+)
Rhea reactions: sphinganine + ATP = sphinganine 1-phosphate + ADP + H(+) (RHEA:15465); (4R)-hydroxysphinganine + ATP = (4R)-hydroxysphinganine 1-phosphate + ADP + H(+) (RHEA:33563); sphing-4-enine + ATP = sphing-4-enine 1-phosphate + ADP + H(+) (RHEA:35847); a sphingoid base + ATP = a sphingoid 1-phosphate + ADP + H(+) (RHEA:51496)
Comments:
- The enzyme is involved in the production of sphingolipid metabolites.
- It phosphorylates various sphingoid long-chain bases, such as sphingosine, D-erythro-dihydrosphingosine (sphinganine), phytosphingosine (4-hydroxysphinganine), 4-hydroxy-8-sphingenine, 4,8-sphingadienine and D-threo-dihydrosphingosine and L-threo-dihydrosphingosine.
- The exact substrate range depends on the species.
Cofactors recorded on its proteins: Mg(2+) (8)
Pathways recorded on its proteins:
- Lipid metabolism; sphingolipid metabolism (1)

Swiss-Prot proteins (13 in 8 organisms):
- Arabidopsis thaliana (Mouse-ear cress): SPHK1 (Q8L7L1), SPHK2 (F2Y4A3)
- Caenorhabditis elegans: sphk-1 (Q18425)
- Dictyostelium discoideum (Social amoeba): sgkA (Q86KF9), sgkB (Q6B516)
- Homo sapiens (Human): SPHK1 (Q9NYA1), SPHK2 (Q9NRA0)
- Mus musculus (Mouse): Sphk1 (Q8CI15), Sphk2 (Q9JIA7)
- Rattus norvegicus (Rat): Sphk1 (Q91V26)
- Saccharomyces cerevisiae (strain ATCC 204508 / S288c) (Baker's yeast): LCB4 (Q12246), LCB5 (Q06147)
- Schizosaccharomyces pombe (strain 972 / ATCC 24843) (Fission yeast): lcb4 (O14159)
